SERPINF2 (serpin peptidase inhibitor, clade F (alpha-2 antiplasmin, pigment epithelium derived factor), member 2)
Signalling relations curated in SPIKE. Organism: Homo sapiens.

- Downstream: SERPINF2 inhibits (-) PLG. Extracted automatically from Kegg XML filespath:hsa04610